Organism: Homo sapiens
Source: UniProt tissue, tissue

Members (16):
1. ADGRL2, ALCAM, CDKN2B, POLR3G, PRPF19, PTP4A1, RAET1G, RASSF4, RERE, STIM1, STK33, TNFRSF10B, TNFRSF10C, TTC4, UBTD2, WWOX

Category: Tumor cell lines